Enzyme: MNAT1 (MNAT1 component of CDK activating kinase)
Species: Homo sapiens
Database: iPTMnet

Substrates (phosphorylation sites) (1):
- ESR1 (estrogen receptor 1): S102 (HPRD); S104 (HPRD); S106 (HPRD); S118 (SIGNOR); PMID 10949034, 8308015
